Organism: Bacillus subtilis 168
Source: SubtiWiki

Genes in order:
1. yfjM (BSU_08040): unknown
2. yfjL (BSU_08050): unknown

Operon: yfjM to yfjL operon
